vetispiradiene synthase
KEGG ortholog K14182
Symbol: HVS
EC: 4.2.3.21

## Reactions catalysed
  trans,trans-Farnesyl diphosphate <=> Vetispiradiene + Diphosphate (R06523)

## Pathways
  Sesquiterpenoid and triterpenoid biosynthesis (map00909)
  Biosynthesis of secondary metabolites (map01110)

## Functional classification
  Enzymes > 4. Lyases > 4.2  Carbon-oxygen lyases > 4.2.3  Acting on phosphates > 4.2.3.21  vetispiradiene synthase

## Cross-references
  GO: 0034003

## References
  Back K and Chappell J. Cloning and bacterial expression of a sesquiterpene cyclase from Hyoscyamus muticus and its molecular comparison to related terpene cyclases. J Biol Chem 270:7375-81 (1995) PMID:7706281
